timp2b (ZFIN:ZDB-GENE-040426-2655)
GO-CAM causal activity model. Organism: Danio rerio.

Annotated activities:
- timp2b acts causally upstream of or within retina development in camera-type eye [PMID 30924555]
- timp2b acts causally upstream of or within glial cell development [PMID 30924555]